BCKDK, branched chain ketoacid dehydrogenase kinase (Homo sapiens)

Lipid-related gene in the LIPID MAPS Proteome Database (LMP000673). Gene ID 10295. UniProt O14874.

Synonyms: BCKDKD; BDK
Alternate names: [3-methyl-2-oxobutanoate dehydrogenase [lipoamide]] kinase, mitochondrial; BCKDHKIN; BCKD-kinase; branched chain alpha-ketoacid dehydrogenase kinase
Map Location: 16p11.2
EC Number: 2.7.11.4
Summary: The branched-chain alpha-ketoacid dehydrogenase complex (BCKD) is an important regulator of the valine, leucine, and isoleucine catabolic pathways. The protein encoded by this gene is found in the mitochondrion, where it phosphorylates and inactivates BCKD. Several transcript variants encoding different isoforms have been found for this gene. [provided by RefSeq, Dec 2012]
Catalytic Activity: ATP + [3-methyl-2-oxobutanoate dehydrogenase (acetyl-transferring)] = ADP + [3-methyl-2-oxobutanoate dehydrogenase (acetyl-transferring)] phosphate.
Disease: Branched-chain ketoacid dehydrogenase kinase deficiency (BCKDKD) [MIM
Function: Catalyzes the phosphorylation and inactivation of the branched-chain alpha-ketoacid dehydrogenase complex, the key regulatory enzyme of the valine, leucine and isoleucine catabolic pathways. Key enzyme that regulate the activity state of the BCKD complex (By similarity).
Ptm: Autophosphorylated.
Similarity: Belongs to the PDK/BCKDK protein kinase family.
Similarity: Contains 1 histidine kinase domain.
Subcellular Location: Mitochondrion matrix.
Subunit: Monomer.
Tissue Specificity: Ubiquitous.
GO function: ATP binding (ISS); [3-methyl-2-oxobutanoate dehydrogenase (acetyl-transferring)] kinase activity (IEA); kinase activity (TAS); protein serine/threonine kinase activity (ISS)
GO process: branched-chain amino acid catabolic process (ISS); cellular amino acid catabolic process (NAS); phosphorylation (ISS); protein phosphorylation (ISS)
GO component: mitochondrial alpha-ketoglutarate dehydrogenase complex (ISS); mitochondrion (IDA)
Domains: Branched-chain alpha-ketoacid dehydrogenase kinase/Pyruvate dehydrogenase kinase, N-terminal; Histidine kinase-like ATPase, C-terminal domain; Signal transduction histidine kinase, core; Signal transduction histidine kinase-related protein, C-terminal